ODAM: pathway-derived functional interactions
Reactome functional interaction network. Organism: Homo sapiens.

ODAM is acted on by [expression control] EP300, YY1.